SYNPO2
Type: protein
Organism: Homo sapiens
Identifier: Q9UMS6
Protein name: Synaptopodin-2

Curated causal relations that act on it:
ILK (Scaffold protein ILK) up-regulates the activity of SYNPO2 by phosphorylation.
  Evidence (PMID 21643011; Homo sapiens): Fourth, ILK dependent phosphorylation of myopodin is found both in vivo and in vitro. The ILK dependent activation of myopodin provides a novel link between extracellular matrix-integrin-ILK signaling and myopodin tumor suppression.